Compound: Cascaroside A
KEGG compound C10307

[Properties]
* Formula: C27H32O14
* Exact mass: 580.1792
* Mol weight: 580.53

[Classification]
* Lipids > PK  Polyketides > PK13 Aromatic polyketides > PK1304 Anthracenes and phenanthrenes
* Phytochemical compounds > Polyketides > Anthraquinones > Anthrone type

[Cross-references]
* CAS: 53823-08-8
* PubChem: 12493
* LIPIDMAPS: LMPK13040003
* KNApSAcK: C00002799
* NIKKAJI: J10.854E
